Organism: Malacoplasma penetrans (strain HF-2) (Mycoplasma penetrans)

Sub-pathway: dimethylallyl diphosphate from (2E)-4-hydroxy-3-methylbutenyl diphosphate
Step 1 of 1: 4-hydroxy-3-methylbut-2-enyl diphosphate reductase, gene ispH (MYPE1330), UniProt Q8EWR9, EC 1.17.7.4
  isopentenyl diphosphate + 2 oxidized [2Fe-2S]-[ferredoxin] + H2O = (2E)-4-hydroxy-3-methylbut-2-enyl diphosphate + 2 reduced [2Fe-2S]-[ferredoxin] + 2 H(+) [RHEA:24488]
  dimethylallyl diphosphate + 2 oxidized [2Fe-2S]-[ferredoxin] + H2O = (2E)-4-hydroxy-3-methylbut-2-enyl diphosphate + 2 reduced [2Fe-2S]-[ferredoxin] + 2 H(+) [RHEA:24825]
  Cofactors: [4Fe-4S] cluster
  Evidence for the pathway: by sequence model

Pathway: dimethylallyl diphosphate biosynthesis (isoprenoid biosynthesis) in Malacoplasma penetrans (strain HF-2) (Mycoplasma penetrans).
